Equation: 6-carboxymethyl-5-methyl-4-hydroxypyridin-2-ol + S-adenosyl-L-methionine = 6-carboxymethyl-3,5-dimethyl-4-hydroxypyridin-2-ol + S-adenosyl-L-homocysteine + H(+)
Left side:
- 6-carboxymethyl-5-methyl-4-hydroxypyridin-2-ol [6-carboxymethyl-5-methyl-4-hydroxypyridin-2-ol(2−)]: CHEBI:234380; formula C8H7NO4, charge -2; SMILES Cc1c([O-])cc(O)nc1CC(=O)[O-]
- S-adenosyl-L-methionine [S-adenosyl-L-methionine zwitterion]: CHEBI:59789; formula C15H23N6O5S, charge 1; SMILES C[S+](CC[C@H]([NH3+])C(=O)[O-])C[C@H]1O[C@@H](n2cnc3c(N)ncnc32)[C@H](O)[C@@H]1O
Right side:
- 6-carboxymethyl-3,5-dimethyl-4-hydroxypyridin-2-ol [6-carboxymethyl-3,5-dimethyl-4-hydroxypyridin-2-ol(2−)]: CHEBI:234381; formula C9H9NO4, charge -2; SMILES Cc1c(O)nc(CC(=O)[O-])c(C)c1[O-]
- S-adenosyl-L-homocysteine [S-adenosyl-L-homocysteine zwitterion]: CHEBI:57856; formula C14H20N6O5S, charge 0; SMILES Nc1ncnc2c1ncn2[C@@H]1O[C@H](CSCC[C@H]([NH3+])C(=O)[O-])[C@@H](O)[C@H]1O
- H(+) [hydron]: CHEBI:15378; formula H, charge 1; SMILES [H+]
Reaction SMILES (left to right): CC1=C([O-])C=C(O)N=C1CC(=O)[O-].C[S+](CC[C@H]([NH3+])C(=O)[O-])C[C@H]1O[C@@H](N2C=NC3=C2N=CN=C3N)[C@H](O)[C@@H]1O>>CC1=C(O)N=C(CC(=O)[O-])C(C)=C1[O-].NC1=NC=NC2=C1N=CN2[C@@H]1O[C@H](CSCC[C@H]([NH3+])C(=O)[O-])[C@@H](O)[C@H]1O.[H+]
Status: approved, chemically balanced.

Enzymes curated in Swiss-Prot (2 proteins, 2 organisms):
- Methanococcus maripaludis (strain DSM 14266 / JCM 13030 / NBRC 101832 / S2 / LL): hcgC (Q6LX54; physiological direction left-to-right; experimental; PMID:27391308, PMID:28294213, PMID:28682478, PMID:35286742)
- Methanocaldococcus jannaschii (strain ATCC 43067 / DSM 2661 / JAL-1 / JCM 10045 / NBRC 100440) (Methanococcus jannaschii): hcgC (Q57913; physiological direction left-to-right; by similarity)

Literature: PMID:35286742, PMID:27391308, PMID:28294213

Enzyme classification: EC 2.1.1.400, 6-carboxymethyl-5-methyl-4-hydroxypyridin-2-ol 3-C-methyltransferase
Gene Ontology function: GO:0160302 6-carboxymethyl-5-methyl-4-hydroxypyridin-2-ol 3-C-methyltransferase activity
Cross-references: MetaCyc RXN-25020; KEGG R13499
Rhea entry RHEA:85483.
